Candidate Homo sapiens genes, from OCR of the figure and alias matching: NOTUM, SOST, CDH1, IGFBP4, RNF43, LRP6, LRP5, ZNRF3, LGR5, CTNNB1, APC, TNKS, RAC1, SIAH1, BCL9

Caption: Canonical Wnt signaling pathway in mammals
Paper: Wnt signaling in breast cancer: biological mechanisms, challenges and opportunities. Xiufang Xu, et al. Mol Cancer. 2020;19:165. PMC7686704, F1
Pathway figure: Canonical Wnt signaling pathway in mammals
